Organism: Homo sapiens
Assembly: Heterodecamer

Components:
- tetra-mu3-sulfido-tetrairon (CHEBI:49883), 1 copy
- ERCC2 (General transcription and DNA repair factor IIH helicase subunit XPD, UniProt P18074), 1 copy
- ERCC3 (General transcription and DNA repair factor IIH helicase/translocase subunit XPB, UniProt P19447), 1 copy
- GTF2H1 (General transcription factor IIH subunit 1, UniProt P32780), 1 copy
- CDK7 (Cyclin-dependent kinase 7, UniProt P50613), 1 copy
- CCNH (Cyclin-H, UniProt P51946), 1 copy
- MNAT1 (CDK-activating kinase assembly factor MAT1, UniProt P51948), 1 copy
- GTF2H2 (General transcription factor IIH subunit 2, UniProt Q13888), 1 copy
- GTF2H3 (General transcription factor IIH subunit 3, UniProt Q13889), 1 copy
- GTF2H5 (General transcription factor IIH subunit 5, UniProt Q6ZYL4), 1 copy
- GTF2H4 (General transcription factor IIH subunit 4, UniProt Q92759), 1 copy

EC: 2.7.11.22, 2.7.11.23, 3.6.4.12
Rhea reactions: Rhea 10216, Rhea 17989, Rhea 46608, RHEA:13065
Reactome: R-HSA-109634
PDB structures: 6XBZ, 5ivw
EMDB maps: EMD-22123, EMD-8131
Evidence: biological system reconstruction evidence based on inference from background scientific knowledge used in manual assertion (ECO:0005547)
References: PMID 33211877, PMID 22572993, PMID 15220921, PMID 27193682

Complex: General transcription factor TFIIH complex
Complex Portal accession: CPX-2395

General transcription factor involved in transcriptional initiation, activation and elongation, the cell cycle and nucleotide excision repair. The ATPase/helicase activities of ERCC2 and ERCC3 are required for promoter melting at transcription initiation sites and damaged DNA opening at nucleotide excision repair sites and the protein kinase activity of CDK7 is necessary for phosphorylation of the C-terminal domain of the largest subunit of RNA polymerase II, other transcription factors and nuclear receptors.

Gene Ontology: nucleotide-excision repair (GO:0006289); ATP binding (GO:0005524); transcription initiation at RNA polymerase II promoter (GO:0006367); 5'-3' DNA helicase activity (GO:0043139); damaged DNA binding (GO:0003684); cyclin-dependent protein kinase activity (GO:0097472); transcription factor TFIIH holo complex (GO:0005675)